# JNJ-47965567
Type: synthetic organic

Targets:
P2X7 [P2RX7] (antagonist; pIC50 8.3; human; PMID 23889535)
P2X7 [P2RX7] (antagonist, selective; pKi 7.9; human; PMID 23889535)